Organism: Streptococcus pyogenes serotype M5 (strain Manfredo)

Sub-pathway: AMP from IMP
Step 1 of 2: Adenylosuccinate synthetase, gene purA (SpyM50131), UniProt A2RCA2, EC 6.3.4.4
  IMP + L-aspartate + GTP = N(6)-(1,2-dicarboxyethyl)-AMP + GDP + phosphate + 2 H(+) [RHEA:15753]
  Cofactors: Mg(2+)
  Location: Cytoplasm
  Evidence for the pathway: by sequence model

Pathway: AMP biosynthesis via de novo pathway (purine metabolism) in Streptococcus pyogenes serotype M5 (strain Manfredo).
